TBL3: pathway-derived functional interactions
Reactome functional interaction network. Organism: Homo sapiens.

- TBL3 is acted on by [activation, catalysis] EXOSC10, EXOSC5, MTREX, XRN2.
- TBL3 is acted on by [activation, same complex, shared input] FCF1, HEATR1, NOL11, NOL6, RPS14, RPS2, RPS6, RPS7, RPS9, RRP36, RRP7A, UTP15, UTP18, UTP4, WDR43, WDR75.
- TBL3 is acted on by [activation] BOP1, FTSJ3, NCL, NIP7, NOL12, RBM28, RPS11, RPS13, RPS15A, RPS16, RPS23, RPS24, RPS27, RPS27L, RPS28, RPS3A, RPS5, RPS8, RRP1.
- TBL3 is acted on by [catalysis] C1D, EXOSC1, EXOSC2, EXOSC3, EXOSC4, EXOSC6, EXOSC7, EXOSC8, EXOSC9, MPHOSPH6.
- TBL3 is functionally linked, without direction, to [same complex] BMS1, DCAF13, DDX47, DDX49, DDX52, DHX37, EMG1, FBL, IMP3, IMP4, KRR1, MPHOSPH10, NOC4L, NOP14, NOP56, NOP58, PDCD11, PWP2, RCL1, RRP9, SNU13, UTP11, UTP14A, UTP20, UTP25, UTP3, UTP6, WDR3, WDR36, WDR46.